RSH (cpd11849) in ModelSEED biochemistry

formula HRS, charge 0, mass 34.0; SMILES *S

Synonyms: Aryl thiol

KEGG C01336

Formed in:
- H2O + H+ + S-Aryl-L-cysteine <=> NH3 + Pyruvate + RSH (rxn06404, EC 4.4.1.13)
Consumed in:
- 2 RSH + ROOH <=> H2O + ROH + R-S-S-R (rxn07199, EC 1.11.1.15)
- 2 RSH + ROOH <=> H2O + Alcohol + R-S-S-R (rxn12013, EC 1.11.1.15)